Module: Arginine biosynthesis, ornithine => arginine
KEGG module M00844
Class: Pathway modules > Amino acid metabolism > Arginine and proline metabolism

Reaction steps:
(1) Carbamoyl phosphate + L-Ornithine => L-Citrulline. Carbamoyl phosphate + L-Ornithine <=> Orthophosphate + L-Citrulline (R01398, EC 2.1.3.3); catalysed by ornithine carbamoyltransferase (OTC, argF, K00611). Genes: human OTC; budding yeast ARG3; Arabidopsis OTC; E. coli argF, argI.
(2) L-Citrulline + L-Aspartate => N-(L-Arginino)succinate. ATP + L-Citrulline + L-Aspartate <=> AMP + Diphosphate + N-(L-Arginino)succinate (R01954, EC 6.3.4.5); catalysed by argininosuccinate synthase (argG, ASS1, K01940). Genes: human ASS1; budding yeast ARG1; Arabidopsis AT4G24830; E. coli argG.
(3) N-(L-Arginino)succinate => L-Arginine + Fumarate. N-(L-Arginino)succinate <=> Fumarate + L-Arginine (R01086, EC 4.3.2.1); catalysed by argininosuccinate lyase (argH, ASL, K01755), argininosuccinate lyase / amino-acid N-acetyltransferase (argHA, K14681). Genes: human ASL; budding yeast ARG4; Arabidopsis AT5G10920; E. coli argH.

Required orthologs, block by block:
(1) ornithine carbamoyltransferase (OTC, argF, K00611)
(2) argininosuccinate synthase (argG, ASS1, K01940)
(3) argininosuccinate lyase (argH, ASL, K01755) or argininosuccinate lyase / amino-acid N-acetyltransferase (argHA, K14681)

Logical definition:
K00611 K01940 (K01755,K14681)

Pathways:
* Arginine biosynthesis (map00220)
* Metabolic pathways (map01100)
* Biosynthesis of amino acids (map01230)
